Candidate Homo sapiens genes, from OCR of the figure and alias matching: NF1, GRB2, SOS1, CBL, BRAF, PDK1, MTOR

Caption: The PI3K/Ras signaling pathway. This illustration of the Ras signaling pathway highlights proteins affected by mutations in KMT2A-rearranged leukemia (pink). Growth factor (GF) binding to cell surface receptors results in activated tyrosine kinase receptor (TRK) complexes, which contain adaptors such as GRB2 (GF receptor bound protein 2) and Gab (GRB2-associated binding) proteins. Upon binding of a GF, such as G-CSF, to a receptor tyrosine kinases (RTKs), the RTK is autophosphorylated. This creates docking sites for adaptor molecules (eg, GRB2) and for the phosphatase SHP2. These molecules recruit and activate guanosin exchange factors (eg, SOS1) that catalyzes the GDP/GTP exchange on RAS. The GTPase-activating protein neurofibromin (NF1) binds to Ras-GTP and accelerates the conversion of Ras-GTP to Ras-GDP which terminates signaling. RAS-GTP activates several pathways and some are described here. The BRAF–mitogen-activated and extracellular signal-regulated kinase (MEK)–extracellular signal-regulated kinase (ERK) cascade primarily determines proliferation via activation of expression of genes important for cell cycle entry. RAF phosphorylates MEK1 and/or MEK2, which in turn activates ERK1 and/or ERK2. Activation of ERKs prompts a cascade of events that culminate in the activation of transcriptional regulators such as MYC, ELK1, FOS, ETS and expression of proteins regulating the cell cycle entry such as cyclin D1. This pathway also regulates the transcriptional activity of CREB/HOX/MEIS complex, which specifically regulates the proliferation and survival of KMT2A-leukemic cells via HOXA9 activity. Ras also activates the PI3K–3-phosphoinositide-dependent protein kinase 1 (PDK1)–Akt pathway that frequently determines cellular survival via inhibition of apoptosis. Active RAS is also able to activate PI3K/Akt pathway by a direct interaction with the PI3K p110 catalytic subunit. This leads to activation of downstream kinases such as PDK1 and AKT. AKT is a Ser/Thr kinase that promotes survival by phosphorylating, and therefore inactivating, several proapoptotic proteins such as BAD and BAX and regulators of cell cycle such as p27 and p21 and also regulates the activity of GSK3. PI3K = phosphatidylinositol 3-kinase.
Paper: The Impact of PI3-kinase/RAS Pathway Cooperating Mutations in the Evolution of KMT2A-rearranged Leukemia. Maria Teresa Esposito. Hemasphere. 2019 Jun;3(3):e195. PMC6746018, Figure 1
Pathway figure: PI3K/Ras signaling pathway
